Reaction: S-adenosyl-L-homocysteine (MNXM1102167) + palmatine (MNXM1849) + H(+) (MNXM1) = S-adenosyl-L-methionine (MNXM1363767) + columbamine (MNXM1818)
Mass and charge balanced.
Compounds:
- S-adenosyl-L-homocysteine (MNXM1102167; chebi:57856), C14H20N6O5S, charge 0, SMILES NC1=NC=NC2=C1N=CN2[C@@H]1O[C@H](CSCC[C@H]([NH3+])C(=O)[O-])[C@@H](O)[C@H]1O
- palmatine (MNXM1849; chebi:16096), C21H22NO4, charge 1, SMILES COC1=CC2=C(C=C1OC)C1=[N+](C=C3C(=C1)C=CC(OC)=C3OC)CC2
- H(+) (MNXM1; mnx:PROTON), H, charge 1, SMILES [H+]
- S-adenosyl-L-methionine (MNXM1363767; chebi:59789), C15H23N6O5S, charge 1, SMILES C[S+](CC[C@H]([NH3+])C(=O)[O-])C[C@H]1O[C@@H](N2C=NC3=C2N=CN=C3N)[C@H](O)[C@@H]1O
- columbamine (MNXM1818; chebi:15920), C20H20NO4, charge 1, SMILES COC1=CC2=C(C=C1O)C1=CC3=CC=C(OC)C(OC)=C3C=[N+]1CC2

The same reaction in each source database:
- KEGG: S-Adenosyl-L-methionine + Columbamine <=> S-Adenosyl-L-homocysteine + Palmatine
- MetaCyc: S-adenosyl-L-methionine + columbamine => H+ + S-adenosyl-L-homocysteine + palmatine
- Rhea: columbamine + S-adenosyl-L-methionine = palmatine + S-adenosyl-L-homocysteine + H(+)
- ModelSEED: S-Adenosyl-L-methionine + Columbamine = S-Adenosyl-homocysteine + H+ + Palmatine

Names: S-adenosyl-L-methionine:columbamine O-methyltransferase; S-Adenosyl-L-methionine:columbamine O-methyltransferase; R03721; columbamine O-methyltransferase; 2.1.1.118-RXN.v
EC numbers: 2.1.1.118 (columbamine O-methyltransferase)
Source identifiers: KEGG R03721, MetaCyc 2.1.1.118-RXN, Rhea 15373, ModelSEED rxn02641, ModelSEED rxn17405
MetaNetX MNXR195731
